Reaction: H(+) + ADP + PHOSPHATIDYL-MYO-INOSITOL-45-BISPHOSPHA = ATP + CPD-1108
Mass and charge balanced.
Compounds:
- H(+) (MNXM1; mnx:PROTON), H, charge 1, SMILES [H+]
- ADP (MNXM40333; chebi:456216), C10H12N5O10P2, charge -3, SMILES NC1=NC=NC2=C1N=CN2[C@@H]1O[C@H](COP(=O)([O-])OP(=O)([O-])[O-])[C@@H](O)[C@H]1O
- PHOSPHATIDYL-MYO-INOSITOL-45-BISPHOSPHA (MNXM600107; seedM:cpd27788), C11H14O19P3*2, charge -5, SMILES [*]C(=O)OC[C@H](COP(=O)([O-])O[C@@H]1[C@H](O)[C@H](O)[C@@H](OP(=O)([O-])[O-])[C@H](OP(=O)([O-])[O-])[C@H]1O)OC([*])=O
- ATP (MNXM3; chebi:30616), C10H12N5O13P3, charge -4, SMILES NC1=NC=NC2=C1N=CN2[C@@H]1O[C@H](COP(=O)([O-])OP(=O)([O-])OP(=O)([O-])[O-])[C@@H](O)[C@H]1O
- CPD-1108 (MNXM727360; seedM:cpd22880), C11H15O16P2*2, charge -3, SMILES [*]C(=O)OC[C@H](COP(=O)([O-])O[C@H]1[C@H](O)[C@@H](O)[C@H](OP(=O)([O-])[O-])[C@@H](O)[C@H]1O)OC([*])=O

The same reaction in each source database:
- ModelSEED: ATP + CPD-1108 = ADP + H+ + PHOSPHATIDYL-MYO-INOSITOL-45-BISPHOSPHA

Names: 1-phosphatidylinositol-4-phosphate 5-kinase; 2.7.1.68-RXN.c; ATP:1-phosphatidyl-1D-myo-inositol-4-phosphate 5-phosphotransferase; PIP kinase; diphosphoinositide kinase; phosphatidylinositol 4-phosphate kinase; phosphatidylinositol-4-phosphate 5-kinase; type I PIP kinase
EC numbers: 2.7.1.68 (1-phosphatidylinositol-4-phosphate 5-kinase)
Source identifiers: ModelSEED rxn17676
MetaNetX MNXR174189
